The OctiPhenyl-Beta Barrel (OP-BB) Family (TC 1.D.221)

Transporter Classification Database family. Class 1: Channels/Pores; subclass 1.D: Non-Ribosomally Synthesized Channels.

The OctiPhenyl-Beta Barrel (OP-BB) Family

Channel formation of p-octiphenyl β-barrels (41) with internal carboxylate groups reported by Matile and co-workers occurs at pH 6 (see figure below). The channel is formed via hydrogen bonding between the pendant peptide chains (Das and Matile 2002). The transport efficiency of these channels is dictated by the protonation state of the carboxylate group (Kumar and Madhavan 2023).

Schematic representation of the channel or β-barrels formed via H-bonding between peptide chains of p-octiphenyl compound 41.